L-homoserine biosynthesis

Source: MetaCyc pathway diagram

Identifier: HOMOSERSYN-PWY

Processes:
1. ATP + asp => ADP + L-aspartyl-4-phosphate
   catalysed by: LysC; LysC (inhibited by leu, lys, S-(2-aminoethyl)-L-cysteine); ThrA (needs or is activated by L-homoserine) (inhibited by thr, lys); aspartate kinase (needs or is activated by Mg2+) (inhibited by thr); MetL; YclM (needs or is activated by thr) (inhibited by lys); aspartate kinase II (aspartate kinase II β subunit, aspartate kinase II α subunit) (needs or is activated by ammonium, K+) (inhibited by lys); AT3G02020; aspartokinase (aspartokinase α subunit, aspartokinase β subunit)
2. H+ + L-aspartyl-4-phosphate + NADPH <=> L-aspartate-semialdehyde + NADP+ + phosphate
   catalysed by: Asd; aspartate semialdehyde dehydrogenase; Asd (inhibited by tris, iodoacetate, N-ethylmaleimide, glutathione, borate, ammonium, 5,5'-dithio-bis-2-nitrobenzoate, p-hydroxymercuribenzoate, L-cystine, L-2-amino-4-oxo-5-chloropentanoate, K+, Na+); Asd (inhibited by formaldehyde)
3. H+ + L-aspartate-semialdehyde + NAD(P)H => L-homoserine + NAD(P)+
   catalysed by: MetL; ThrA (needs or is activated by ATP, K+) (inhibited by L-2-amino-4-oxo-5-chloropentanoate, thr)
